Valine, leucine and isoleucine biosynthesis in Acinetobacter baumannii ATCC 17978
Subsystem of iACB23LX: Novel high-quality model of A. baumannii ATCC 17978 (BioModels MODEL2309120001), a genome-scale metabolic model of Acinetobacter baumannii ATCC 17978. It holds 16 reactions and 16 genes.

1. Dihydroxy-acid dehydratase (2,3-dihydroxy-3-methylbutanoate) (DHAD1), EC 4.2.1.9
   (R)-2,3-Dihydroxy-3-methylbutanoate → 3-Methyl-2-oxobutanoate + H2O  (cytosol)
   Genes: YP_001084824.2 or YP_001084868.1 or YP_001086446.1
   Rhea 24809, 24810; KEGG R04441; MetaNetX MNXR97358

2. 2-isopropylmalate synthase (IPPS), EC 2.3.3.13
   3-Methyl-2-oxobutanoate + Acetyl-CoA + H2O → 3-Carboxy-3-hydroxy-4-methylpentanoate + Coenzyme A + H+  (cytosol)
   Genes: YP_001083529.1
   Rhea 21524, 21525; KEGG R01213; MetaNetX MNXR100879

3. 2-isopropylmalate hydratase (IPPMIb), EC 4.2.1.33
   2-Isopropylmaleate + H2O ⇌ 3-Carboxy-3-hydroxy-4-methylpentanoate  (cytosol)
   Rhea 16293, 16294; KEGG R03968; MetaNetX MNXR100826

4. Valine transaminase (VALTA), EC 2.6.1.42, 2.6.1.6
   2-Oxoglutarate + L-Valine ⇌ 3-Methyl-2-oxobutanoate + L-Glutamate  (cytosol)
   Genes: YP_001086008.1
   Rhea 24813, 24814; KEGG R01214; MetaNetX MNXR96230

5. Valine-pyruvate aminotransferase (VPAMTr), EC 2.6.1.66
   3-Methyl-2-oxobutanoate + L-Alanine ⇌ Pyruvate + L-Valine  (cytosol)
   Genes: YP_001085320.1
   Rhea 22912, 22913; KEGG R01215; MetaNetX MNXR105217

6. 2-aceto-2-hydroxybutanoate synthase (ACHBS), EC 2.2.1.6
   2-Oxobutanoate + H+ + Pyruvate → (S)-2-Aceto-2-hydroxybutanoate + CO2  (cytosol)
   Genes: YP_001083992.1 or (YP_001083598.1 and YP_001083599.1)
   Rhea 27654, 27655; KEGG R08648; MetaNetX MNXR95260

7. Acetolactate synthase (ACLS), EC 2.2.1.6
   H+ + 2 Pyruvate → (S)-2-Acetolactate + CO2  (cytosol)
   Genes: YP_001083992.1 or (YP_001083598.1 and YP_001083599.1)
   Rhea 25249, 25250; KEGG R00226; MetaNetX MNXR95271

8. Isoleucine transaminase (ILETA), EC 2.6.1.42
   2-Oxoglutarate + L-Isoleucine ⇌ (S)-3-Methyl-2-oxopentanoate + L-Glutamate  (cytosol)
   Genes: YP_001085912.2
   Rhea 24801, 24802; KEGG R02199; MetaNetX MNXR96228

9. Leucine transaminase (LEUTA), EC 2.6.1.42, 2.6.1.6, 2.6.1.67
   2-Oxoglutarate + L-Leucine ⇌ 4-Methyl-2-oxopentanoate + L-Glutamate  (cytosol)
   Genes: YP_001085912.2
   Rhea 18321, 18322; KEGG R01090; MetaNetX MNXR96229

10. Dihydroxy-acid dehydratase (2,3-dihydroxy-3-methylpentanoate) (DHAD2), EC 4.2.1.9
   (R)-2,3-Dihydroxy-3-methylpentanoate → (S)-3-Methyl-2-oxopentanoate + H2O  (cytosol)
   Genes: YP_001084824.2 or YP_001084868.1 or YP_001086446.1
   Rhea 27694, 27695; KEGG R05070; MetaNetX MNXR97359

11. 3-isopropylmalate dehydrogenase (IPMD), EC 1.1.1.85
   3-Carboxy-2-hydroxy-4-methylpentanoate + Nicotinamide adenine dinucleotide → 3-Carboxy-4-methyl-2-oxopentanoate + H+ + Nicotinamide adenine dinucleotide - reduced  (cytosol)
   Genes: YP_001083477.2
   Rhea 10892, 10893; KEGG R04426; MetaNetX MNXR100878

12. 2-Oxo-4-methyl-3-carboxypentanoate decarboxylation (OMCDC), EC 1.1.1.85
   3-Carboxy-4-methyl-2-oxopentanoate + H+ → 4-Methyl-2-oxopentanoate + CO2  (cytosol)
   Genes: none (spontaneous)
   Rhea 25078, 25079; KEGG R01652; MetaNetX MNXR102180

13. 3-isopropylmalate dehydratase (IPPMIa), EC 4.2.1.33
   3-Carboxy-2-hydroxy-4-methylpentanoate ⇌ 2-Isopropylmaleate + H2O  (cytosol)
   Rhea 10676, 10677; KEGG R04001; MetaNetX MNXR100827

14. L-threonine deaminase (THRD_L), EC 4.3.1.19
   L-Threonine → 2-Oxobutanoate + Ammonium  (cytosol)
   Genes: YP_001084945.1 or YP_001085415.1 or YP_001085805.1
   Rhea 22108, 22109; KEGG R00996; MetaNetX MNXR104714

15. (R)-2-Methylmalate hydro-lyase (2-methylmaleate-forming) (R03896)
   (R)-2-Methylmalate; ⇌ Citracona_c + H2O  (cytosol)
   Genes: YP_001083474.1 or YP_001083475.1
   KEGG R03896

16. 3-methylmalate hydratase (CITCIb), EC 4.2.1.35
   Citracona_c + H2O ⇌ D-erythro-3-Methylmalate + 2 H+  (cytosol)
   Genes: YP_001083474.1 or YP_001083475.1
   Rhea 42424, 42425; KEGG R03898; MetaNetX MNXR96730

Genes: YP_001083992.1, YP_001083598.1, YP_001083599.1, YP_001084824.2, YP_001084868.1, YP_001086446.1, YP_001085912.2, YP_001083477.2, YP_001083529.1, YP_001084945.1, YP_001085415.1, YP_001085805.1, YP_001086008.1, YP_001085320.1, YP_001083474.1, YP_001083475.1